PRKCB: innate immunity interactions
Curated in InnateDB. Organism: Homo sapiens.

ITGB3 physically associates with PRKCB (physical association). anti bait coimmunoprecipitation, platelet, peripheral blood, PMID 18840708
LCP1 physically associates with PRKCB (physical association). anti bait coimmunoprecipitation, eosinophil, PMID 21525390
LCP1, PRKCB, CSF2RA, CSF2RB, PXN and CFL1 physically associate (physical association). anti bait coimmunoprecipitation, eosinophil, PMID 21525390